methanesulfonate (cpd08023) in ModelSEED biochemistry

formula CH3O3S, charge -1, mass 95.0; SMILES CS(=O)(=O)[O-]; InChIKey AFVFQIVMOAPDHO-UHFFFAOYSA-M

Synonyms: MSA; Methanesulfonic acid; methanesulfonic acid; methylsulfonate

KEGG C11145; MetaCyc CPD-3746; ChEBI 25224; BiGG mso3

Formed in:
- H2O [inside] + ATP [inside] + methanesulfonate [outside] => ADP [inside] + Phosphate [inside] + H+ [inside] + methanesulfonate [inside] (rxn05621)
- methanesulfonate [inside] <=> methanesulfonate [outside] (rxn08960)
- H+ [outside] + methanesulfonate [outside] <=> H+ [inside] + methanesulfonate [inside] (rxn12592)
- O2 + Glucoiberin => H+ + Sinigrin + methanesulfonate (rxn23785)
- O2 + FMNH2 + Dimethyl sulfone => FMN + Formaldehyde + 3 H+ + methanesulfonate (rxn25828)
- O2 + Glucoraphanin => H+ + Gluconapin + methanesulfonate (rxn27066, EC 1.14.11.M8)
- 2 O2 + 2 FMNH2 + Dimethyl sulfone => 2 H2O + 2 FMN + Formaldehyde + H+ + methanesulfonate (rxn40080)
- O2 + Glucoalyssin => H+ + Glucobrassicanapin + methanesulfonate (rxn42263)
- H2O + O2 + omega-methylsulfinylalkylglucosinolate <=> H+ + methanesulfonate + omega-hydroxyalkyl-glucosinolates (rxn42710, EC 1.14.11.M9)
- O2 + omega-methylsulfinylalkylglucosinolate <=> H+ + methanesulfonate + alkenyl-glucosinolate (rxn43585)
- H2O + O2 + Glucoiberin => H+ + methanesulfonate + 3-hydroxypropyl-glucosinolate (rxn44212)
- O2 + FMNH2 + methanesulfinate => H2O + FMN + methanesulfonate (rxn46387)
Consumed in:
- O2 + FMNH2 + methanesulfonate => H2O + FMN + Formaldehyde + Sulfite (rxn08468, EC 1.14.14.34)
- 3 NADPH + 4 H+ + methanesulfonate => 3 H2O + 3 NADP + MTTL (rxn12780, EC 1.8.2.2)
- NADH + O2 + H+ + methanesulfonate => H2O + NAD + Formaldehyde + Sulfite (rxn16355, EC 1.14.13.111)